Visual diagram that illustrates how HSV-1 induces corneal epithelial cells (CECs) apoptosis by suppressing autophagy through the ROS-JAG1-NOTCH1-pULK1 signaling pathway
Tug of war: innate immunity and herpes simplex keratitis. Preston Nguyen, et al. Front Immunol. 2025;16(NA). PMC12426267, F1

A visual diagram that illustrates how HSV-1 induces corneal epithelial cells (CECs) apoptosis by suppressing autophagy through the ROS-JAG1-NOTCH1-pULK1 signaling pathway. Reactive oxygen species (ROS) are produced during HSV-1 infection, inducing the Jagged1 (JAG1) signaling pathway. ROS modulates JAG1 expression, and when JAG1 binds to a notch receptor on a neighboring cell, it triggers a series of proteolytic cleavages to release the Notch Intracellular Domain (NICD). NICD interacts with ULK1 in the cytoplasm, resulting in its phosphorylation. Through mitochondrial interaction, ULK1 inhibits autophagy and leads to apoptosis

Text mining of the figure suggests these Homo sapiens genes: ULK1, JAG1, NOTCH1
